MNXR99292: Fatty acid alpha oxidation(2-Hydroxyphytanoyl-CoA)(nadp)x

Reaction: 2-Hydroxyphytanoyl-CoA (MNXM1104772) + NADP(+) (MNXM5) + H2O (WATER) = 6 H(+) (MNXM1) + 2,6,10,14-tetramethylpentadecanoate (MNXM3342) + formyl-CoA (MNXM738242) + NADPH (MNXM738702)
Mass and charge balanced.
Compounds:
- 2-Hydroxyphytanoyl-CoA (MNXM1104772; keggC:C07343), C41H74N7O18P3S, charge 0, SMILES CC(C)CCC[C@@H](C)CCC[C@@H](C)CCC[C@H](C)C(O)C(=O)SCCNC(=O)CCNC(=O)[C@H](O)C(C)(C)COP(=O)(O)OP(=O)(O)OC[C@H]1O[C@@H](N2C=NC3=C2N=CN=C3N)[C@H](O)[C@@H]1OP(=O)(O)O
- NADP(+) (MNXM5; chebi:58349), C21H25N7O17P3, charge -3, SMILES NC(=O)C1=CC=C[N+]([C@@H]2O[C@H](COP(=O)([O-])OP(=O)([O-])OC[C@H]3O[C@@H](N4C=NC5=C4N=CN=C5N)[C@H](OP(=O)([O-])[O-])[C@@H]3O)[C@@H](O)[C@H]2O)=C1
- H2O (WATER; mnx:WATER), H2O, charge 0, SMILES [H]O[H]
- H(+) (MNXM1; mnx:PROTON), H, charge 1, SMILES [H+]
- 2,6,10,14-tetramethylpentadecanoate (MNXM3342; chebi:77268), C19H37O2, charge -1, SMILES CC(C)CCCC(C)CCCC(C)CCCC(C)C(=O)[O-]
- formyl-CoA (MNXM738242; chebi:57376), C22H32N7O17P3S, charge -4, SMILES CC(C)(COP(=O)([O-])OP(=O)([O-])OC[C@H]1O[C@@H](N2C=NC3=C2N=CN=C3N)[C@H](O)[C@@H]1OP(=O)([O-])[O-])[C@@H](O)C(=O)NCCC(=O)NCCSC=O
- NADPH (MNXM738702; chebi:57783), C21H26N7O17P3, charge -4, SMILES NC(=O)C1=CN([C@@H]2O[C@H](COP(=O)([O-])OP(=O)([O-])OC[C@H]3O[C@@H](N4C=NC5=C4N=CN=C5N)[C@H](OP(=O)([O-])[O-])[C@@H]3O)[C@@H](O)[C@H]2O)C=CC1

The same reaction in each source database:
- BiGG FAOXC15NADPx (Fatty acid alpha oxidation(2-Hydroxyphytanoyl-CoA)(nadp)x): 2 H+ + Nicotinamide adenine dinucleotide phosphate - reduced + Formyl-CoA(4-) + Pristanic acid = H2O H2O + Nicotinamide adenine dinucleotide phosphate + 2-Hydroxyphytanoyl-CoA
- VMH FAOXC15NADPx: Water + 2-hydroxyphytanoyl-CoA(4-) + Nicotinamide adenine dinucleotide phosphate => 2 h + formyl-CoA(4-) + Nicotinamide adenine dinucleotide phosphate - reduced + pristanic acid
